Type: protein family
Organism: Homo sapiens

Targets:
[this protein family] up-regulates the activity of KIF1A by binding. PMID 30021165

Regulator: Liprin-alpha
Identifier: SIGNOR-PF82
Members: PPFIA3, PPFIA2, PPFIA1